Relations of Homo sapiens EVI2B in Comparative Toxicogenomics Database, through Pathway Commons

EVI2B is affected by 17beta-estradiol [PMID 25878060]; S-(1,2-dichlorovinyl)-L-cysteine [PMID 35811015]; acetylsalicylic acid [PMID 15928584]; all-trans-retinoic acid [PMID 12875902]; bisphenol A [PMID 27685785, 33296240]; calcitriol [PMID 12875902]; dioxygen [PMID 26516004]; ethyl methanesulfonate [PMID 23649840]; formaldehyde [PMID 23649840]; gemcitabine [PMID 17039268]; hydroquinone O-beta-D-glucopyranoside [PMID 17103032]; levonorgestrel [PMID 19074003]; lipopolysaccharide [PMID 35811015]; methyl methanesulfonate [PMID 23649840]; nickel atom [PMID 25583101]; nickel sulfate [PMID 22714537]; ozone [PMID 35430440]; paracetamol [PMID 26690555]; sodium arsenite [PMID 22714537]; testosterone undecanoate [PMID 19074003]; theophylline [PMID 16083514].